Organism: Dehalococcoides mccartyi (strain ATCC BAA-2266 / KCTC 15142 / 195) (Dehalococcoides ethenogenes (strain 195))

Sub-pathway: riboflavin from 2-hydroxy-3-oxobutyl phosphate and 5-amino-6-(D-ribitylamino)uracil
Step 1 of 2: 6,7-dimethyl-8-ribityllumazine synthase, gene ribH (DET1187), UniProt Q3Z799, EC 2.5.1.78
  (2S)-2-hydroxy-3-oxobutyl phosphate + 5-amino-6-(D-ribitylamino)uracil = 6,7-dimethyl-8-(1-D-ribityl)lumazine + phosphate + 2 H2O + H(+) [RHEA:26152]
  Evidence for the pathway: by sequence model

Pathway: riboflavin biosynthesis (cofactor biosynthesis) in Dehalococcoides mccartyi (strain ATCC BAA-2266 / KCTC 15142 / 195) (Dehalococcoides ethenogenes (strain 195)).
